Ltf: innate immunity interactions
Curated in InnateDB. Organism: Mus musculus.

Cebpa interacts with Ltf (physical association; Ltf dna). chromatin immunoprecipitation assay, promyelocyte, bone marrow, PMID 12522000
Cebpe interacts with Ltf (physical association; Ltf dna). chromatin immunoprecipitation assay, promyelocyte, bone marrow, PMID 12522000